A lipid-related gene of Arabidopsis thaliana (LIPID MAPS Proteome Database).

EC Number: 4.1.1.65
Catalytic Activity: Phosphatidyl-L-serine = phosphatidylethanolamine + CO(2).
Cofactor: Name=pyruvoyl group; Xref=ChEBI:CHEBI:45360; Evidence={ECO:0000250};
Disruption Phenotype: No visible phenotype under normal growth conditions. {ECO:0000269 PubMed:17449644}.
Function: Catalyzes the biosynthesis of phosphatidylethanolamine (PE) from phosphatidylserine. Contributes only to a minor proportion of PE production. {ECO:0000269 PubMed:17449644}.
Pathway: Phospholipid metabolism; phosphatidylethanolamine biosynthesis; phosphatidylethanolamine from CDP-diacylglycerol: step 2/2.
Similarity: Belongs to the phosphatidylserine decarboxylase family. {ECO:0000305}.
Similarity: Contains 2 EF-hand domains. {ECO:0000255 PROSITE- ProRule:PRU00448}.
Subcellular Location: Vacuole membrane {ECO:0000305 PubMed:17449644}; Peripheral membrane protein {ECO:0000305 PubMed:17449644}. Note=Tonoplast.
Tissue Specificity: Highly expressed in flowers and at lower levels in leaves. {ECO:0000269 PubMed:17449644}.
KEGG pathways: Glycerophospholipid metabolism; Metabolic pathways
GO function: calcium ion binding (IEA); phosphatidylserine decarboxylase activity (IDA)
GO process: phosphatidylethanolamine biosynthetic process (IEA)
GO component: plant-type vacuole membrane (IDA)
Domains: C2 domain; EF-Hand 1, calcium-binding site; EF-hand domain; EF-hand domain pair; Phosphatidylserine decarboxylase-related

This is PSD2, phosphatidylserine decarboxylase 2 (Arabidopsis thaliana).